Compound: [SoxY protein]-L-cysteine
KEGG compound C21972

## Reactions
[SoxY protein]-L-cysteine + Thiosulfate + 2 Ferricytochrome c <=> [SoxY protein]-S-sulfosulfanyl-L-cysteine + 2 Ferrocytochrome c + 2 H+ (R12163, EC 2.8.5.2)
